MNXR97672: DGTP transport via dADP antiport

Reaction: dGTP [side 1] + dADP [side 2] = dGTP [side 2] + dADP [side 1]
Mass and charge balanced. Transport between compartments.

The same reaction in each source database:
- BiGG DNDPt59m (DGTP transport via dADP antiport): DADP C10H12N5O9P2 [cytosol] + DGTP C10H12N5O13P3 [mitochondrion] = DGTP C10H12N5O13P3 [cytosol] + DADP C10H12N5O9P2 [mitochondrion]
- VMH DNDPt59m: dGTP [cytosol] + dADP [mitochondrion] => dADP [cytosol] + dGTP [mitochondrion]
